RNA5SP268 (Homo sapiens): relations recorded in Comparative Toxicogenomics Database

RNA5SP268 is affected by S-(1,2-dichlorovinyl)-L-cysteine [PMID 35811015]; lipopolysaccharide [PMID 35811015].